C32-carboxyphthiodiolenone-PpsAE (cpd36253) in ModelSEED biochemistry

formula C46H84N3O12PR2S, charge 0; SMILES *[NH2+][C@@H](COP(=O)([O-])OCC(C)(C)[C@@H](O)C(=O)NCCC(=O)NCCSC(=O)C(C)C(=O)/C(C)=C/CCC[C@@H](O)C[C@H](O)CCCCCCCCCCCCCCCCCCC)C(*)=O

Synonyms: O-(S-C32-carboxyphthiodiolenoneylpantetheine-4'-phosphoryl)-L-serine residue; a C32-carboxyphthiodiolenone-[(phenol)carboxyphthiodiolenone synthase]

MetaCyc C32-carboxyphthiodiolenone-PpsAE; ChEBI 142236

Formed in:
- 5 NADPH + 10 H+ + 3 Malonyl-CoA + Arachidoyl-ACPs <=> 2 H2O + 5 NADP + 5 CoA + 5 CO2 + C32-carboxyphthiodiolenone-PpsAE (rxn44555)
Consumed in:
- H2O + C32-carboxyphthiodiolenone-PpsAE <=> H+ + ACP + (4E,9R,11R)-9,11-dihydroxy-2,4-dimethyl-3-oxotriacont-4-enoate (rxn45753)